Pentose phosphate pathway in Yersinia pseudotuberculosis serotype O:3 (strain YPIII)

Class: Carbohydrate degradation

Sub-pathway: D-glyceraldehyde 3-phosphate and beta-D-fructose 6-phosphate from D-ribose 5-phosphate and D-xylulose 5-phosphate (non-oxidative stage)
Step 2 of 3: Transaldolase, gene tal (YPK_3599), UniProt B1JL09, EC 2.2.1.2
  D-sedoheptulose 7-phosphate + D-glyceraldehyde 3-phosphate = D-erythrose 4-phosphate + beta-D-fructose 6-phosphate [RHEA:17053]
  Location: Cytoplasm
  Evidence for the pathway: by sequence model

Sub-pathway: D-ribulose 5-phosphate from D-glucose 6-phosphate (oxidative stage)
Step 2 of 3: 6-phosphogluconolactonase, gene pgl (YPK_2933), UniProt B1JSS6, EC 3.1.1.31
  6-phospho-D-glucono-1,5-lactone + H2O = 6-phospho-D-gluconate + H(+) [RHEA:12556]
  Evidence for the pathway: by sequence model
